EC 3.6.5.6: tubulin GTPase (BRENDA) (part 2 of 2)
Reaction: GTP + H2O = GDP + phosphate

Localisation:
- FtsZ polymers exhibit apparently transverse, processive movement across the short axis of the cell, particularly in shorter cells; Escherichia coli [Yang 2017]
- in close vicinity to the nuclear envelope, endogenous gamma-tubulin form a network of strings, gamma-strings, which grow from the nuclear compartment and towards the plasma membrane. Fixed U2OS cells transiently expressing gamma-tubulin sgRNA (Cas9-crispGFP) are immunofluorescence stained with an anti-MTCO2 antibody and a gamma-tubulin antibody originated in mouse. Nuclear localization signal (NLS) mediates gamma-tubulin translocation to the nucleus. The reduced import of gamma-tubulin to the nuclear compartment enhances the binding of gamma-tubulin to mtDNA; Homo sapiens [Lindstroem 2018]
- cytosol; Rattus norvegicus, Bos taurus, Escherichia coli [Best 1996, Tian 1999, Yang 2017]
- inner membrane (during division, FtsZ polymerizes on the cytoplasmic face of the inner membrane to form a ring-like structure, the Z-ring, and recruits more than 30 proteins to the division site); Escherichia coli [Yang 2017]
- microtubule; Sus scrofa, Saccharomyces cerevisiae, Homo sapiens, Escherichia coli [Nakajima 2012, Geyer 2015, Bailey 2016, Lindstroem 2018, Yang 2017]
- mitochondrion (despite evidence that the mitochondrial proteome is derived from endosymbiotic bacteria, most mitochondria lack the expression of the gamma-tubulin homologue FtsZ, suggesting that gamma-tubulin may replace FtsZ function in mitochondria); Homo sapiens [Lindstroem 2018]
- neurite; Sus scrofa [Nakajima 2012]
- nucleus (nuclear localization signal (NLS) mediates gamma-tubulin translocation to the nucleus. The reduced import of gamma-tubulin to the nuclear compartment enhances the binding of gamma-tubulin to mtDNA); Homo sapiens [Lindstroem 2018]

Source tissue:
- brain; Bos taurus, Sus scrofa, Gallus gallus, Rattus norvegicus, Capra hircus, Ovis aries [Monasterio 1987, Caplow 1990, Burns 1991, Roychowdhury 1994, Perez-Ramirez 1994a, Perez-Ramirez 1994b, Sage 1995, Mejillano 1996, Soto 1996, Best 1996, Banerjee 1997, Roychowdhury 1999, Buey 2006, Banerjee 2005, Wang 2007, Layden 2008, Xi 2006, Gupta 2006, Srivastava 2007, Cormier 2009, Nakajima 2012]
- epithelial cell; Homo sapiens [Lindstroem 2018]
- erythrocyte (heparinized blood); Gallus gallus [Tian 1999]
- kidney; Homo sapiens [Lindstroem 2018]
- kidney cancer cell; Homo sapiens [Lindstroem 2018]
- lens (lens epithelial cell); Mus musculus [Xi 2006]
- liver; Rattus norvegicus [Best 1996]
- mammary gland; Homo sapiens [Lindstroem 2018]
- MCF-10A cell; Homo sapiens [Lindstroem 2018]
- neuron; Sus scrofa [Nakajima 2012]
- osteosarcoma cell; Homo sapiens [Lindstroem 2018]
- retinoblastoma cell; Homo sapiens [Lindstroem 2018]
- spleen; Rattus norvegicus [Best 1996]
- testis; Rattus norvegicus, Bos taurus [Best 1996, Tian 1999]
- U2-OS cell; Homo sapiens [Lindstroem 2018]
- Y-79 cell; Homo sapiens [Lindstroem 2018]

Post-translational modification:
- phosphoprotein (FtsZ is a substrate of PknA); Escherichia coli, Mycobacterium tuberculosis [Thakur 2006]

Variants:
- comparison of threadmilling speed and catalytic activity of wild-type and mutant cells and FtsZ polymers, overview. FtsZ GTPase mutants change the spatial distribution pattern but not the rate of septal PG synthesis; Escherichia coli [Yang 2017]
- generation of stably or transient transfected gamma-tubulin shRNA, pEGFP-gamma-tubulinresist, pEGFP-A13-gamma-tubulinresist, gamma-tubulinsgrest, gamma-tubulinR399A-K400A-R409A sgrest, and gamma-tubulin336-451 U2OS, and MCF10A cells. Stable co-expression of gamma-tubulin sgRNA depleting the endogenous gamma-tubulin pool. Fixed U2OS cells transiently expressing gamma-tubulin sgRNA (Cas9-crispGFP) are immunofluorescence stained with an anti-MTCO2 antibody and a gamma-tubulin antibody originated in mouse. Sg-mediated knockdown of gamma-tubulin affects the activity of the mitochondria, but not the structure of the endoplasmic reticulum; Homo sapiens [Lindstroem 2018]
- C13A (site-directed mutagenesis, mutation of Cyst13 to Ala (GFP-A13gamma-tubulinresist) impairs GTP binding to the GTPase domain, stable co-expresses of the mutated recombinant protein in gamma-tubulin sh-U2-OS cells); Homo sapiens [Lindstroem 2018]
- C354A (site-directed mutagenesis of beta-tubulin, the mutation dramatically reduces the rate of microtubule shrinking and the frequency of catastrophe); Saccharomyces cerevisiae [Geyer 2015]
- C354S (site-directed mutagenesis of beta-tubulin, the mutation dramatically reduces the rate of microtubule shrinking and the frequency of catastrophe); Saccharomyces cerevisiae [Geyer 2015]
- D158A (site-directed mutagenesis, altered directional movement of FtsI and septal PG composition in FtsZmut cells); Escherichia coli [Yang 2017]
- D212G (site-directed mutagenesis, altered directional movement of FtsI and septal PG composition in FtsZmut cells); Escherichia coli [Yang 2017]
- D269A (site-directed mutagenesis); Escherichia coli [Yang 2017]
- E238A (site-directed mutagenesis); Escherichia coli [Yang 2017]
- E250A (site-directed mutagenesis, altered directional movement of FtsI and septal PG composition in FtsZmut cells); Escherichia coli [Yang 2017]
- G105S (site-directed mutagenesis); Escherichia coli [Yang 2017]
- R399A/K400A/R409A (site-directed mutagenesis); Homo sapiens [Lindstroem 2018]
- T143G (mutation in tubulin signature motif of beta-tubulin, both GTP-binding affinity and microtubule-dependent GTPase activity are reduced at least 15 fold, mutant cells have a delay in mitosis); Saccharomyces cerevisiae [Dougherty 2001]
- T238A (naturally occuring mutation, the buried mutation T238A in alphabeta-tubulin yields microtubules with dramatically reduced shrinking rate and catastrophe frequency, the mutation uncouples the tubulin conformational and GTPase cycles, revealing allosteric control of microtubule dynamics. The mutation causes these effects by suppressing a conformational change that normally occurs in response to GTP hydrolysis in the lattice, without detectably changing the conformation of unpolymerized alphabetab-tubulin. The mutation predominantly affects post-GTPase conformational and dynamic properties of microtubules. The buried T238A mutation in beta-tubulin hyperstablizes microtubules in vivo and in vitro. Mutant-induced changes in polymerization dynamics do not result from defective GTPase activity. The T238A alphabeta-tubulin undergoes spontaneous nucleation more readily than wild-type, even in the presence of a nonhydrolyzable GTP analog, GTPgammaS, phenotype, overview); Saccharomyces cerevisiae [Geyer 2015]

Subunits:
- FtsZ initiates Z-ring formation and congregates several other proteins to form a septosomal complex; Escherichia coli, Mycobacterium tuberculosis [Thakur 2006]
- can polimerize in vitro, analysis of the dimer; Methanocaldococcus jannaschii [Mendieta 2009]
- elongated microtubule protofilaments form at 37°C in the presence of GTP and later close into hollow cylindrical polymers; Mus musculus [Xi 2006]
- proteins Op18, RB3 and SCG10 of the oncoprotein18/stathmin family bind and stimulate enzyme at a low and indistinguishable rate of GTP hydrolysis, complex of enzyme and proteins may prevent futile cycles of GTP hydrolysis; Homo sapiens [Brannstrom 2003]
- dimer; Bos taurus, Gallus gallus, Saccharomyces cerevisiae [Monasterio 1987, Roychowdhury 1994, Sage 1995, Mejillano 1996, Soto 1996, Banerjee 1997, Tian 1999]
- dimer (2 * 55000, alpha and beta tubulin, SDS-PAGE); Rattus norvegicus [Best 1996]
- dimer (composed of 2 similar, but not identical chains designated alpha and beta); Bos taurus [Perez-Ramirez 1994a]
- heterodimer; Mus musculus, Bos taurus [Xi 2006]
- heterodimer (alpha-beta dimer); Capra hircus [Gupta 2006]
- heterodimer (alpha-beta heterodimer); Bos taurus [Wang 2007]
- heterodimer (consists of an alpha and beta monomer); Ovis aries [Layden 2008]
- heterodimer (tubulin comes as a heterodimer of alpha and beta forms While there is only 45% amino-acid sequence similarity between alpha and beta tubulin isoforms, the three-dimensional structures of the monomers are very similar, each consisting of three domains of similar length and secondary structure composition: the N-terminal, the middle, and the C-terminal domain); Homo sapiens [Bailey 2016]
- tetramer (1 * 101000 + 1 * 106000 + 1 * 115000 + 1 * 128000, bands are probably tubulin dimers formed by cross-linking 2 alpha, 2 beta and an alpha and beta subunit); Sus scrofa [Caplow 1990]

Molecular weight:
- 101000 Da (1 * 101000 + 1 * 106000 + 1 * 115000 + 1 * 128000, bands are probably tubulin dimers formed by cross-linking 2 alpha, 2 beta and an alpha and beta subunit); Sus scrofa [Caplow 1990]
- 106000 Da (1 * 101000 + 1 * 106000 + 1 * 115000 + 1 * 128000, bands are probably tubulin dimers formed by cross-linking 2 alpha, 2 beta and an alpha and beta subunit); Sus scrofa [Caplow 1990]
- 110000 Da; Bos taurus [Monasterio 1987]
- 110000 Da (gel filtration in presence of glycerol); Bos taurus [Perez-Ramirez 1994a]
- 115000 Da (1 * 101000 + 1 * 106000 + 1 * 115000 + 1 * 128000, bands are probably tubulin dimers formed by cross-linking 2 alpha, 2 beta and an alpha and beta subunit); Sus scrofa [Caplow 1990]
- 128000 Da (1 * 101000 + 1 * 106000 + 1 * 115000 + 1 * 128000, bands are probably tubulin dimers formed by cross-linking 2 alpha, 2 beta and an alpha and beta subunit); Sus scrofa [Caplow 1990]
- 220000 Da (gel filtration in absence of glycerol); Bos taurus [Perez-Ramirez 1994a]
- 49800 Da (theoretical molecular mass, beta tubulin); Mus musculus, Bos taurus [Xi 2006]
- 50000 Da (alpha-beta tubulin); Bos taurus [Xi 2006]
- 50000 Da (determined by SDS-PAGE and immunoblot analysis); Mus musculus [Xi 2006]
- 50130 Da (theoretical molecular mass, alpha tubulin); Mus musculus, Bos taurus [Xi 2006]
- 54400 Da (calculated molecular mass, verified by SDS-PAGE and Western blotting); Bacillus thuringiensis [Tang 2007]
- 55000 Da (SDS-PAGE); Sus scrofa, Rattus norvegicus [Caplow 1990, Best 1996]

pH optimum:
- 6.6-7.2; Bos taurus [Mejillano 1996]
- 6.8 (GTPase activity assay); Bos taurus, Capra hircus [Wang 2007, Srivastava 2007]
- 6.8 (assembly of microtubules); Mus musculus [Xi 2006]
- 6.9 (assay at); Saccharomyces cerevisiae [Geyer 2015]
- 7.4 (assay at); Sus scrofa [Nakajima 2012]
- 7.5 (assay at); Deinococcus radiodurans [Modi 2014]
- 8 (GTPase activity assay); Bacillus thuringiensis [Tang 2007]

Temperature optimum:
- 30 °C (assay at); Saccharomyces cerevisiae [Geyer 2015]
- 37 °C; Bos taurus [Perez-Ramirez 1994a, Mejillano 1996]
- 37 °C (GTPase activity assay); Bos taurus, Capra hircus, Bacillus thuringiensis, Escherichia coli, Mycobacterium tuberculosis [Wang 2007, Srivastava 2007, Tang 2007, Thakur 2006]
- 37 °C (GTPase assay); Capra hircus [Gupta 2006]
- 37 °C (assay at); Sus scrofa, Deinococcus radiodurans [Nakajima 2012, Modi 2014]
- 37 °C (elongated microtubule protofilaments form at 37°C in the presence of GTP and later close into hollow cylindrical polymers); Mus musculus [Xi 2006]

Temperature range:
- 4-37 °C; Bos taurus [Mejillano 1996]

pI:
- 4.5 (predicted pI-value); Escherichia coli [Thakur 2006]

pH stability:
- protonation of the GTP gamma-phosphate, simulating low pH, excludes both monovalent cations and the catalytic water molecule from the GTP binding site and stabilizes the dimer; Methanocaldococcus jannaschii [Mendieta 2009]
- 6.6-7.4 (tubulin stable in this range); Bos taurus [Perez-Ramirez 1994a]

Storage:
- -70°C, frozen as pellets in liquid nitrogen; Bos taurus [Mejillano 1996]
- -80°C, 50 mM Mes-K buffer, pH 6.8, 33% glycerol, 0.25 mM MgCl2, 0.5 mM EGTA, 0.1 mM GTP; Bos taurus [Wang 2007]
- -80°C, in MES-Na buffer pH 6.4, 1 mM EGTA, 0.5 mM MgCl2, 1 mM GTP, 8 M glycerol; Bos taurus [Banerjee 1997]

Cloning:
- analysis of interaction between tublin and PN2-3 domain of centrosomal P4.1-associated protein; Ovis aries [Cormier 2009]
- beta-tubulin gene cloned and used for transformation; Saccharomyces cerevisiae [Sage 1995]
- demonstration of the several different stages of FtsZ-ring formation and their timing in relation to the stages of DNA replication; Escherichia coli [Inoue 2009]
- expression in Escherichia coli; Prosthecobacter sp. [Sontag 2005]
- gene ftsZ or DR 0631, recombinant expression of His6-tagged enzyme in Escherichia coli strain BL21(DE3) , FtsZDr-GFP expressing in Deinococcus radiodurans produces typical Z ring perpendicular to the plane of first cell division; Deinococcus radiodurans [Modi 2014]
- into pBAD/myc-HisB for expression in Escherichia TOP10 cells; Bacillus thuringiensis [Tang 2007]
- into the pUC19 vector, and in the pGEX-KG vector for expression in Escherichia coli BL21DE3 cells; Escherichia coli, Mycobacterium tuberculosis [Thakur 2006]
- overexpression of His-tagged beta-tubulin mutant T238A in Saccharomyces cerevisiae, the transformed cells shows no mutant and wild-type microtubule dynamics; Saccharomyces cerevisiae [Geyer 2015]
- Rac1 cDNA cloned and expressed in Escherichia coli; Rattus norvegicus [Best 1996]
- stable recombinant co-expression of the mutated C13A protein in gamma-tubulin sh-U2OS cells; Homo sapiens [Lindstroem 2018]

Purification:
- bovine brain tubulin is purified by two cycles of polymerization and depolymerization; Bos taurus [Wang 2007]
- goat brain microtubule protein is isolated by two cycles of polymerization and depolymerization, MAP-free tubulin is purified from the microtubule protein by phosphocellulose chromatography; Capra hircus [Gupta 2006]
- MAP-free tubulin is purified from the microtubule protein of goat brain by phosphocellulose chromatography; Capra hircus [Srivastava 2007]
- microtubules are prepared from freshly isolated lens epithelial fractions from mice; Mus musculus [Xi 2006]
- ovine brain tubulin is prepared from freshly-killed animals using phosphocellulose chromatography; Ovis aries [Layden 2008]
- purified to ca. 35%; Saccharomyces cerevisiae [Sage 1995]
- recombinant His-tagged beta-tubulin mutant T238A from Saccharomyces cerevisiae by nickel affinity chromatography; Saccharomyces cerevisiae [Geyer 2015]
- recombinant His6-tagged enzyme from Escherichia coli strain BL21(DE3) by dialysis and nickel affinity chromatography, tag cleavage by thrombin, and dialysis; Deinococcus radiodurans [Modi 2014]
- using a glutathione-Sepharose affinity column; Escherichia coli, Mycobacterium tuberculosis [Thakur 2006]
- using a Ni-nitrilotriacetic acid resin column; Bacillus thuringiensis [Tang 2007]

Names used:
- atypical GTPase; Saccharomyces cerevisiae [Sage 1995]
- BtubB; Prosthecobacter sp. [Sontag 2005]
- cell division protein; Escherichia coli [Yang 2017]
- eFtsZ; Escherichia coli [Thakur 2006]
- FtsZ; Escherichia coli, Mycobacterium tuberculosis, Methanocaldococcus jannaschii, Deinococcus radiodurans [Thakur 2006, Inoue 2009, Mendieta 2009, Modi 2014]
- FtsZ tubulin-like protein; Bacillus thuringiensis [Tang 2007]
- FtsZDr; Deinococcus radiodurans [Modi 2014]
- gamma-tubulin; Homo sapiens [Lindstroem 2018]
- GTPase; Homo sapiens, Escherichia coli [Bailey 2016, Lindstroem 2018, Yang 2017]
- guanosine triphosphatase; Escherichia coli [Yang 2017]
- mFtsZ; Mycobacterium tuberculosis [Thakur 2006]
- ORF156; Bacillus thuringiensis [Tang 2007]
- TUBG1; Homo sapiens [Lindstroem 2018]
- tubulin; Homo sapiens [Bailey 2016]
- tubulin FtsZ; Escherichia coli [Yang 2017]
- tubulin GTPase; Bos taurus, Ovis aries, Mus musculus, Capra hircus, Bacillus thuringiensis [Wang 2007, Layden 2008, Xi 2006, Gupta 2006, Tang 2007, Cormier 2009]
- tubulin homolog FtsZ; Escherichia coli [Yang 2017]
- tubulin-colchicine GTPase; Bos taurus [Monasterio 1987, Perez-Ramirez 1994b]

References:
[Monasterio 1987] Monasterio, O.; Timasheff, S.N. Inhibition of tubulin self-assembly and tubulin-colchicine GTPase activity by guanosine 5'-(gamma-fluorotriphosphate) (1987), Biochemistry, 26, 6091-6099.
[Caplow 1990] Caplow, M.; Shanks, J. Mechanism of the microtubule GTPase reaction (1990), J. Biol. Chem., 265, 8935-8941.
[Burns 1991] Burns, R.G. Kinetics of GTP hydrolysis during the assembly of chick brain MAP-tubulin microtubule protein (1991), Biochem. J., 277, 239-243.
[Roychowdhury 1994] Roychowdhury, S.; Rasenick, M.M. Tubulin-G protein association stabilizes GTP binding and activates GTPase: Cytoskeletal participation in neuronal signal transduction (1994), Biochemistry, 33, 9800-9805.
[Perez-Ramirez 1994a] Perez-Ramirez, B.; Shearwin, K.E.; Timasheff, S.N. The colchicine-induced GTPase activity of tubulin: State of the product. Activation by microtubule-promoting cosolvents (1994), Biochemistry, 33, 6253-6261.
[Perez-Ramirez 1994b] Perez-Ramirez, B.; Timasheff, S.N. Cosolvent modulation of the tubulin-colchicine GTPase-activating conformational change: Strength of the enzymatic activity (1994), Biochemistry, 33, 6262-6267.
[Sage 1995] Sage, C.R.; Dougherty, C.A.; Davis, A.S.; Burns, R.G.; Wilson, L.; Farrell, K.W. Site directed mutagenesis of putative GTP-binding sites of yeast beta-tubulin: Evidence that alpha-, beta-, and gamma-tubulins are atypical GTPases (1995), Biochemistry, 34, 7409-7419.
[Mejillano 1996] Mejillano, M.R.; Shivanna, B.D.; Himes, R.H. Studies on the nocodazole-induced GTPase activity of tubulin (1996), Arch. Biochem. Biophys., 336, 130-138.
[Soto 1996] Soto, C.; Rodriguez, P.H.; Monasterio, O. Calcium and gadolinium ions stimulate the GTPase activity of purified chicken brain tubulin through a conformational change (1996), Biochemistry, 35, 6337-6344.
[Best 1996] Best, A.; Ahmed, S.; Kozma, R.; Lim, L. The ras-related GTPase Rac1 binds tubulin (1996), J. Biol. Chem., 271, 3756-3762.
[Banerjee 1997] Banerjee, A. Differential effects of colchicine and its B-ring modified analog MTPT on the assembly-independent GTPase activity of purified beta-tubulin isoforms from bovine brain (1997), Biochem. Biophys. Res. Commun., 231, 698-700.
[Tian 1999] Tian, G.; Bhamidipati, A.; Cowan, N.J.; Lewis, S.A. Tubulin folding cofactors as GTPase-activating proteins (1999), J. Biol. Chem., 274, 24054-24058.
[Roychowdhury 1999] Roychowdhury, S.; Panda, D.; Wilson, L.; Rasenick, M.M. G Protein alpha subunits activate tubulin GTPase and modulate microtubule polymerization dynamics (1999), J. Biol. Chem., 274, 13485-13490.
[Dougherty 2001] Dougherty, C.A.; Sage, C.R.; Davis, A.; Farrell, K.W. Mutation in the beta-tubulin signature motif suppresses microtubule GTPase activity and dynamics, and slows mitosis (2001), Biochemistry, 40, 15725-15732.
[Brannstrom 2003] Brannstrom, K.; Segerman, B.; Gullberg, M. Molecular dissection of GTP exchange and hydrolysis within the ternary complex of tubulin heterodimers and Op18/stathmin family members (2003), J. Biol. Chem., 278, 16651-16657.
[Buey 2006] Buey, R.M.; Diaz, J.F.; Andreu, J.M. The nucleotide switch of tubulin and microtubule assembly: a polymerization-driven structural change (2006), Biochemistry, 45, 5933-5938.
[Sontag 2005] Sontag, C.A.; Staley, J.T.; Erickson, H.P. In vitro assembly and GTP hydrolysis by bacterial tubulins BtubA and BtubB (2005), J. Cell Biol., 169, 233-238.
[Banerjee 2005] Banerjee, M.; Poddar, A.; Mitra, G.; Surolia, A.; Owa, T.; Bhattacharyya, B. Sulfonamide drugs binding to the colchicine site of tubulin: thermodynamic analysis of the drug-tubulin interactions by isothermal titration calorimetry (2005), J. Med. Chem., 48, 547-555.
[Wang 2007] Wang, C.; Cormier, A.; Gigant, B.; Knossow, M. Insight into the GTPase activity of tubulin from complexes with stathmin-like domains (2007), Biochemistry, 46, 10595-10602.
[Layden 2008] Layden, B.T.; Saengsawang, W.; Donati, R.J.; Yang, S.; Mulhearn, D.C.; Johnson, M.E.; Rasenick, M.M. Structural model of a complex between the heterotrimeric G protein, Gsalpha, and tubulin (2008), Biochim. Biophys. Acta, 1783, 964-973.
[Xi 2006] Xi, J.H.; Bai, F.; McGaha, R.; Andley, U.P. Alpha-crystallin expression affects microtubule assembly and prevents their aggregation (2006), FASEB J., 20, 846-857.
[Gupta 2006] Gupta, K.K.; Bharne, S.S.; Rathinasamy, K.; Naik, N.R.; Panda, D. Dietary antioxidant curcumin inhibits microtubule assembly through tubulin binding (2006), FEBS J., 273, 5320-5332.
[Srivastava 2007] Srivastava, P.; Panda, D. Rotenone inhibits mammalian cell proliferation by inhibiting microtubule assembly through tubulin binding (2007), FEBS J., 274, 4788-4801.
[Tang 2007] Tang, M.; Bideshi, D.K.; Park, H.W.; Federici, B.A. Iteron-binding ORF157 and FtsZ-like ORF156 proteins encoded by pBtoxis play a role in its replication in Bacillus thuringiensis subsp. israelensis (2007), J. Bacteriol., 189, 8053-8058.
[Thakur 2006] Thakur, M.; Chakraborti, P.K. GTPase activity of mycobacterial FtsZ is impaired due to its transphosphorylation by the eukaryotic-type Ser/Thr kinase, PknA (2006), J. Biol. Chem., 281, 40107-40113.
[Inoue 2009] Inoue, I.; Ino, R.; Nishimura, A. New model for assembly dynamics of bacterial tubulin in relation to the stages of DNA replication (2009), Genes Cells, 14, 435-444.
[Cormier 2009] Cormier, A.; Clement, M.J.; Knossow, M.; Lachkar, S.; Savarin, P.; Toma, F.; Sobel, A.; Gigant, B.; Curmi, P.A. The PN2-3 domain of centrosomal P4.1-associated protein implements a novel mechanism for tubulin sequestration (2009), J. Biol. Chem., 284, 6909-6917.
[Mendieta 2009] Mendieta, J.; Rico, A.I.; Lopez-Vinas, E.; Vicente, M.; Mingorance, J.; Gomez-Puertas, P. Structural and functional model for ionic (K(+)/Na(+)) and pH dependence of GTPase activity and polymerization of FtsZ, the prokaryotic ortholog of tubulin (2009), J. Mol. Biol., 390, 17-25.
[Nakajima 2012] Nakajima, K.; Niisato, N.; Marunaka, Y. Enhancement of tubulin polymerization by Cl--induced blockade of intrinsic GTPase (2012), Biochem. Biophys. Res. Commun., 425, 225-229.
[Geyer 2015] Geyer, E.A.; Burns, A.; Lalonde, B.A.; Ye, X.; Piedra, F.A.; Huffaker, T.C.; Rice, L.M. A mutation uncouples the tubulin conformational and GTPase cycles, revealing allosteric control of microtubule dynamics (2015), eLife, 4, e10113.
[Modi 2014] Modi, K.M.; Tewari, R.; Misra, H.S. FtsZDr, a tubulin homologue in radioresistant bacterium Deinococcus radiodurans is characterized as a GTPase exhibiting polymerization/depolymerization dynamics in vitro and FtsZ ring formation in vivo (2014), Int. J. Biochem. Cell Biol., 50, 38-46.
[Bailey 2016] Bailey, M.E.; Jiang, N.; Dima, R.I.; Ross, J.L. Microtubule severing enzymes couple ATPase activity with tubulin GTPase spring loading (2016), Biopolymers, 105, 547-556 .
[Lindstroem 2018] Lindstroem, L.; Li, T.; Malycheva, D.; Kancharla, A.; Nilsson, H.; Vishnu, N.; Mulder, H.; Johansson, M.; Rossello, C.A.; Alvarado-Kristensson, M. The GTPase domain of gamma-tubulin is required for normal mitochondrial function and spatial organization (2018), Commun. Biol., 1, 37 .
[Yang 2017] Yang, X.; Lyu, Z.; Miguel, A.; McQuillen, R.; Huang, K.C.; Xiao, J. GTPase activity-coupled treadmilling of the bacterial tubulin FtsZ organizes septal cell wall synthesis (2017), Science, 355, 744-747 .